SHANK3 (Homo sapiens): relations recorded in Comparative Toxicogenomics Database
Pathway Commons computed the links between genes from records about chemicals. Many just mean that two genes share a chemical or a treatment in the cited papers.

SHANK3 has its expression controlled by NOG [PMID 27188386]; TGFB1 [PMID 30165855].
SHANK3 is affected by 17beta-estradiol [PMID 30165855]; 5-aza-2'-deoxycytidine [PMID 17419801]; Aflatoxin B2 alpha [PMID 30157460]; Arsenic [PMID 25304211]; N-methyl-4-phenylpyridinium [PMID 24810058]; Resveratrol [PMID 23557933]; aflatoxin B1 [PMID 27153756, 30157460]; benzo[a]pyrene [PMID 27901495]; benzo[e]pyrene [PMID 30157460]; bisphenol A [PMID 31601247]; bisphenol F [PMID 31601247]; chloroacetaldehyde [PMID 25596134]; cidofovir anhydrous [PMID 25596134]; clodronic acid [PMID 25596134]; crocidolite asbestos [PMID 29523930]; cyclosporin A [PMID 25562108]; dicrotophos [PMID 28302478]; dioxygen [PMID 25596134]; dorsomorphin [PMID 27188386]; doxorubicin [PMID 29803840]; fulvestrant [PMID 31601247]; methapyrilene [PMID 30157460]; niclosamide [PMID 36318118]; phenylmercury acetate [PMID 26272509, 27188386]; temozolomide [PMID 31758290].
SHANK3 is affected by valproic acid [PMID 23179753, 25979313, 26272509, 27188386, 30180205]; vorinostat [PMID 27188386].